Regulated entity: IFT88
Type: protein
Organism: Homo sapiens
Identifier: Q13099
Protein name: Intraflagellar transport protein 88 homolog

Curated causal relations that act on it:
1. OFD1 (Centriole and centriolar satellite protein OFD1) up-regulates the activity of IFT88 by binding.
  Evidence (PMID 20230748; Homo sapiens, embryonic stem cell; Regulation of binding): Ofd1 acts at the distal centriole to build distal appendages, recruit Ift88, and stabilize centriolar microtubules at a defined length.